A KEGG ortholog group

[Pathways]
  Lysosome (map04142)
  Ferroptosis (map04216)
  Mineral absorption (map04978)
  Alzheimer disease (map05010)
  Parkinson disease (map05012)

[Diseases]
  Hypochromic microcytic anemia (H01196)

[Functional classification]
  KEGG Orthology (KO) > Brite Hierarchies > Protein families: signaling and cellular processes > Transporters
  Transporters > Solute carrier family (SLC) > SLC11: Proton-coupled metal ion transporter

Name of this ortholog: natural resistance-associated macrophage protein 2
KEGG ortholog K21398
Symbol: SLC11A2, DMT1, NRAMP2

[Genes in model organisms]
  Homo sapiens (human): SLC11A2
  Mus musculus (house mouse): Slc11a2
  Drosophila melanogaster (fruit fly): Mvl
  Caenorhabditis elegans (nematode): smf-2, smf-1, smf-3
  Arabidopsis thaliana (thale cress): NRAMP6, NRAMP2, NRAMP1, NRAMP3, NRAMP5, NRAMP4
  Rattus norvegicus (rat): Slc11a2
  Danio rerio (zebrafish): slc11a2
  Oryza sativa japonica (Japanese rice): NRAMP4, Nrat1, NRAMP2, 4333420, NRAMP5, Nramp1, NRAMP6, B1153E06.4

[Cross-references]
  GO: 0005375 0005384 0005385 0015086 0015087 0015093 0015094 0015099 0015100
  TC: 2.A.55.2.1 2.A.55.2.2

[References]
  Mackenzie B et al. Functional properties of multiple isoforms of human divalent metal-ion transporter 1 (DMT1). Biochem J 403:59-69 (2007) doi:10.1042/BJ20061290
